Regulon: ZraR regulon
Species: Desulfovibrio desulfuricans subsp. desulfuricans str. ATCC 27774
Database: RegPrecise 3
Biological process: Zinc homeostasis
Effector: Zinc ion, (Zn2+)
Regulator family: Fis
Regulator locus tag: Ddes_0187
Regulog: ZraR - Desulfovibrionales
Regulator type: Transcription factor
Regulation mode: activator
Size: 1 genes in 1 operons
Method: comparative genomics reconstruction; positions are relative to the first gene's start codon

Regulated operons:
- LI1080. Site: TGTTTTATTAGTAGACA at -228 (score 4.1). Genes: LI1080 (Ddes_1704): hypothetical protein.
